MNXR204446: reaction in the MetaNetX namespace

Reaction: (7Z,10Z,13Z,16Z,19Z)-docosapentaenoyl-CoA (MNXM1104511) + (S)-carnitine (MNXM1105736) = CoA (MNXM727276) + (4E,7E,10E,13E,16E,19E)-docosahexaenoylcarnitine (MNXM8437)
Mass and charge balanced.
Compounds:
- (7Z,10Z,13Z,16Z,19Z)-docosapentaenoyl-CoA (MNXM1104511; chebi:73870), C43H64N7O17P3S, charge -4, SMILES CC/C=C\C/C=C\C/C=C\C/C=C\C/C=C\CCCCCC(=O)SCCNC(=O)CCNC(=O)[C@H](O)C(C)(C)COP(=O)([O-])OP(=O)([O-])OC[C@H]1O[C@@H](N2C=NC3=C2N=CN=C3N)[C@H](O)[C@@H]1OP(=O)([O-])[O-]
- (S)-carnitine (MNXM1105736; chebi:11060), C7H15NO3, charge 0, SMILES C[N+](C)(C)C[C@@H](O)CC(=O)[O-]
- CoA (MNXM727276; chebi:57287), C21H32N7O16P3S, charge -4, SMILES CC(C)(COP(=O)([O-])OP(=O)([O-])OC[C@H]1O[C@@H](N2C=NC3=C2N=CN=C3N)[C@H](O)[C@@H]1OP(=O)([O-])[O-])[C@@H](O)C(=O)NCCC(=O)NCCS
- (4E,7E,10E,13E,16E,19E)-docosahexaenoylcarnitine (MNXM8437; chebi:134424), C29H47NO4, charge 0, SMILES CC/C=C/CC/C=C/C/C=C/CC/C=C/CC/C=C/CCC(=O)OC(CC(=O)[O-])C[N+](C)(C)C

The same reaction in each source database:
- VMH CLPNDCPT1: L-Carnitine + clupanodonyl CoA => Coenzyme A + clupanodonyl carnitine
- VMH CLPNDCPT2: Coenzyme A + clupanodonyl carnitine => L-Carnitine + clupanodonyl CoA
- VMH HMR_2868: L-Carnitine + clupanodonyl CoA => Coenzyme A + clupanodonyl carnitine
